RHEA:31919: indolin-2-one monooxygenase

Enzyme classification: EC 1.14.14.157, indolin-2-one monooxygenase
Equation: indolin-2-one + reduced [NADPH--hemoprotein reductase] + O2 = 3-hydroxyindolin-2-one + oxidized [NADPH--hemoprotein reductase] + H2O + H(+)
Left side:
- indolin-2-one: CHEBI:31697; formula C8H7NO, charge 0; SMILES O=C1Cc2ccccc2N1
- reduced [NADPH--hemoprotein reductase]: GENERIC:11964; reactive part FMNH2 (CHEBI:57618)
- O2 [dioxygen]: CHEBI:15379; formula O2, charge 0; SMILES O=O
Right side:
- 3-hydroxyindolin-2-one: CHEBI:28536; formula C8H7NO2, charge 0; SMILES O=C1Nc2ccccc2C1O
- oxidized [NADPH--hemoprotein reductase]: GENERIC:11965; reactive part FMN (CHEBI:58210)
- H2O [water]: CHEBI:15377; formula H2O, charge 0; SMILES O
- H(+) [hydron]: CHEBI:15378; formula H, charge 1; SMILES [H+]
Reaction SMILES (left to right): O=C1CC2=C/C=C\C=C\2N1.CC1=C(C)C=C2C(=C1)NC1=C(NC(=O)NC1=O)N2C[C@H](O)[C@H](O)[C@H](O)COP(=O)([O-])[O-].O=O>>O=C1NC2=C\C=C/C=C\2C1O.CC1=C(C)C=C2C(=C1)/N=C1/C(=O)[N-]C(=O)N=C1N2C[C@H](O)[C@H](O)[C@H](O)COP(=O)([O-])[O-].[H]O[H].[H+]
Status: approved, chemically balanced.
Gene Ontology function: GO:0036191 indolin-2-one monooxygenase activity
Cross-references: MetaCyc RXN-6682; KEGG R07421

Enzymes curated in Swiss-Prot (1 proteins, 1 organisms):
- Zea mays (Maize): CYP71C2, Indolin-2-one monooxygenase (Q43255; experimental; PMID:9235894)

Literature: PMID:9235894, PMID:10385992
